Data on one enzyme class from the literature (BRENDA) (part 16 of 16)

Enzyme: EC 2.7.13.3: histidine kinase.
Protein in Brucella abortus XDB1104: all strains derived from Brucella abortus 544 NalR, XDB1104 strain [Hallez 2007]
Protein in Botrytis cinerea UWS111: UWS111 strain [Viaud 2006]
Protein in Aspergillus nidulans ABPU1: studied in [Suzuki 2008]
Protein in Vibrio cholerae serotype O1 MO45: gene dctB [Cheung 2008]
Protein in Vibrio parahaemolyticus EB101: studied in [Moore 2009]
Protein in Aspergillus nidulans BPU1: studied in [Hagiwara 2009]
Protein in Staphylococcus aureus Newman: saeS (Q840P7) [Schaefer 2009]
Protein in Streptomyces coelicolor ATCC BAA-471D: SCO3062 (Q9KZ83) [Yeo 2013a]
Protein in Agrobacterium tumefaciens A136: formerly Agrobacterium tumefaciens [Fang 2015]
Protein in Neurospora crassa 74-ORS-6a: dcc-1 (Q7SFA8) [Barba-Ostria 2011]
Protein in Vibrio cholerae O1 ATCC 39315: VC_0622 (Q9KUA1) [Chourashi 2016]
Protein in Porphyromonas gingivalis ATCC 33277: fimS (B2RJ78) [Nishikawa 2010]
Protein in Porphyromonas gingivalis W83: studied in [Nishikawa 2010]
Protein in Aliivibrio fischeri ATCC 700601: VF_A0360 (Q5E0L6) [Brooks 2016]
Protein in Staphylococcus aureus NCTC 8325: walK (Q2G2U4) [Kim 2016]
Protein in Staphylococcus aureus RN4220: differs from strain NCTC8325 and contains a number of genetic polymorphisms [Kim 2016]
Protein in Sclerotinia sclerotiorum HA61: SS1G_12694 (A7F519) [Duan 2013]
Protein in Streptococcus mutans serotype c ATCC 700610: covS (Q8DT64) [Wang 2013a]
Protein in Streptomyces coelicolor ATCC BAA-471: SCO3062 (Q9KZ83) [Yeo 2014]
Protein in Thermotoga maritima DSM 3109: TM_0853 (Q9WZV7) [Wilke 2018, Goswami 2017]
Protein in Clostridium beijerinckii ATCC 51743: A6LV61, A6M1W3 [Xin 2020]
Protein in Aspergillus fumigatus AfS35: studied in [Boehmer 2020]
Protein in Aspergillus nidulans FGSC A4: Q5B4Q1 [Boehmer 2020]
Protein in Streptomyces peucetius subsp. caesius ATCC 27952: A0A223FZA5 [Pokhrel 2018]

References:
[Hallez 2007] Hallez, R.; Mignolet, J.; Van Mullem, V.; Wery, M.; Vandenhaute, J.; Letesson, J.; Jacobs-Wagner, C.; De Bolle, X. The asymmetric distribution of the essential histidine kinase PdhS indicates a differentiation event in Brucella abortus (2007), EMBO J., 26, 1444-1455.
[Viaud 2006] Viaud, M.; Fillinger, S.; Liu, W.; Polepalli, J.S.; Le Pecheur, P.; Kunduru, A.R.; Leroux, P.; Legendre, L. A class III histidine kinase acts as a novel virulence factor in Botrytis cinerea (2006), Mol. Plant Microbe Interact., 19, 1042-1050.
[Suzuki 2008] Suzuki, A.; Kanamaru, K.; Azuma, N.; Kato, M.; Kobayashi, T. GFP-tagged expression analysis revealed that some histidine kinases of Aspergillus nidulans show temporally and spatially different expression during the life cycle (2008), Biosci. Biotechnol. Biochem., 72, 428-434.
[Cheung 2008] Cheung, J.; Hendrickson, W.A. Crystal structures of C4-dicarboxylate ligand complexes with sensor domains of histidine kinases DcuS and DctB (2008), J. Biol. Chem., 283, 30256-30265.
[Moore 2009] Moore, J.O.; Hendrickson, W.A. Structural analysis of sensor domains from the TMAO-responsive histidine kinase receptor TorS (2009), Structure, 17, 1195-1204.
[Hagiwara 2009] Hagiwara, D.; Mizuno, T.; Abe, K. Characterization of NikA histidine kinase and two response regulators with special reference to osmotic adaptation and asexual development in Aspergillus nidulans (2009), Biosci. Biotechnol. Biochem., 73, 1566-1571.
[Schaefer 2009] Schaefer, D.; Lam, T.T.; Geiger, T.; Mainiero, M.; Engelmann, S.; Hussain, M.; Bosserhoff, A.; Frosch, M.; Bischoff, M.; Wolz, C.; Reidl, J.; Sinha, B. A point mutation in the sensor histidine kinase SaeS of Staphylococcus aureus strain Newman alters the response to biocide exposure (2009), J. Bacteriol., 191, 7306-7314.
[Yeo 2013a] Yeo, K.J.; Han, Y.H.; Eo, Y.; Cheong, H.K. Expression, purification, crystallization and preliminary X-ray analysis of the extracellular sensory domain of DraK histidine kinase from Streptomyces coelicolor (2013), Acta Crystallogr. Sect. F, 69, 909-911.
[Fang 2015] Fang, F.; Lin, Y.H.; Pierce, B.D.; Lynn, D.G. A Rhizobium radiobacter histidine kinase can employ both boolean AND and OR logic gates to initiate pathogenesis (2015), ChemBioChem, 16, 2183-2190.
[Barba-Ostria 2011] Barba-Ostria, C.; Lledias, F.; Georgellis, D. The Neurospora crassa DCC-1 protein, a putative histidine kinase, is required for normal sexual and asexual development and carotenogenesis (2011), Eukaryot. Cell, 10, 1733-1739.
[Chourashi 2016] Chourashi, R.; Mondal, M.; Sinha, R.; Debnath, A.; Das, S.; Koley, H.; Chatterjee, N.S. Role of a sensor histidine kinase ChiS of Vibrio cholerae in pathogenesis (2016), Int. J. Med. Microbiol., 306, 657-665.
[Nishikawa 2010] Nishikawa, K.; Duncan, M.J. Histidine kinase-mediated production and autoassembly of Porphyromonas gingivalis fimbriae (2010), J. Bacteriol., 192, 1975-1987.
[Brooks 2016] Brooks, J.F.; Mandel, M.J. The histidine kinase BinK is a negative regulator of biofilm formation and squid colonization (2016), J. Bacteriol., 198, 2596-2607.
[Kim 2016] Kim, T.; Choi, J.; Lee, S.; Yeo, K.J.; Cheong, H.K.; Kim, K.K. Structural studies on the extracellular domain of sensor histidine kinase YycG from Staphylococcus aureus and its functional implications (2016), J. Mol. Biol., 428, 3074-3089.
[Duan 2013] Duan, Y.; Ge, C.; Liu, S.; Wang, J.; Zhou, M. A two-component histidine kinase Shk1 controls stress response, sclerotial formation and fungicide resistance in Sclerotinia sclerotiorum (2013), Mol. Plant Pathol., 14, 708-718.
[Wang 2013a] Wang, C.; Sang, J.; Wang, J.; Su, M.; Downey, J.S.; Wu, Q.; Wang, S.; Cai, Y.; Xu, X.; Wu, J.; Senadheera, D.B.; Cvitkovitch, D.G.; Chen, L.; Goodman, S.D.; Han, A. Mechanistic insights revealed by the crystal structure of a histidine kinase with signal transducer and sensor domains (2013), PLoS Biol., 11, e1001493.
[Yeo 2014] Yeo, K.J.; Hong, Y.S.; Jee, J.G.; Lee, J.K.; Kim, H.J.; Park, J.W.; Kim, E.H.; Hwang, E.; Kim, S.Y.; Lee, E.G.; Kwon, O.; Cheong, H.K. Mechanism of the pH-induced conformational change in the sensor domain of the DraK histidine kinase via the E83, E105, and E107 residues (2014), PLoS ONE, 9, e107168.
[Wilke 2018] Wilke, K.; Fihn, C.; Carlson, E. Screening serine/threonine and tyrosine kinase inhibitors for histidine kinase inhibition (2018), Bioorg. Med. Chem., 26, 5322-5326 .
[Xin 2020] Xin, X.; Cheng, C.; Du, G.; Chen, L.; Xue, C. Metabolic engineering of histidine kinases in Clostridium beijerinckii for enhanced butanol production (2020), Front. Bioeng. Biotechnol., 8, 214 .
[Goswami 2017] Goswami, M.; Wilke, K.; Carlson, E. Rational design of selective adenine-based scaffolds for inactivation of bacterial histidine kinases (2017), J. Med. Chem., 60, 8170-8182 .
[Boehmer 2020] Boehmer, I.; Spadinger, A.; Ebel, F. Functional comparison of the group III hybrid histidine kinases TcsC of Aspergillus fumigatus and NikA of Aspergillus nidulans (2020), Med. Mycol., 58, 362-371 .
[Pokhrel 2018] Pokhrel, A.R.; Nguyen, H.T.; Dhakal, D.; Chaudhary, A.K.; Sohng, J.K. Implication of orphan histidine kinase (OhkAsp) in biosynthesis of doxorubicin and daunorubicin in Streptomyces peucetius ATCC 27952 (2018), Microbiol. Res., 214, 37-46 .